Compound: 2-Acylglycerol
KEGG compound C02112
Also called: 2-Glyceride; 2-Monoacylglycerol

## Properties
  Formula: C4H7O4R

## Reactions
  2-Acylglycerol + H2O <=> Glycerol + Fatty acid (R01352, EC 3.1.1.23)
  Acyl-CoA + 2-Acylglycerol <=> CoA + Diacylglycerol (R01368, EC 2.3.1.22)
  1,2-Diacyl-sn-glycerol + H2O <=> 2-Acylglycerol + Fatty acid (R02688, EC 3.1.1.3)
  ATP + 2-Acylglycerol <=> ADP + 2-Acyl-sn-glycerol 3-phosphate (R02758, EC 2.7.1.94)
  2,3-Dehydroacyl-CoA + 2-Acylglycerol <=> CoA + 1,2-Diacyl-sn-glycerol (R03838, EC 2.3.1.22)

## Pathways
  Phototransduction - fly (map04745)
  Fat digestion and absorption (map04975)
  Vitamin digestion and absorption (map04977)

## Classification
  Compounds with biological roles > Lipids > Fats > Acylglycerols
  Lipids > GL  Glycerolipids > GL01 Monoradylglycerols > GL0101 Monoacylglycerols

## Comment
  Generic compound in reaction hierarchy

## Cross-references
  PubChem: 5194
